Reaction: 2-Oleoylglycerophosphocholine (MNXM1364345) + R total 2 position (MNXM739609) = phosphatidylcholine(1+) (MNXM726687) + H2O (WATER)
Not balanced or not checked.
Compounds:
- 2-Oleoylglycerophosphocholine (MNXM1364345; chebi:168572), C26H53NO7P, charge 1, SMILES CCCCCCCC/C=C\CCCCCCCC(=O)OC(CO)COP(=O)(O)OCC[N+](C)(C)C
- R total 2 position (MNXM739609; biggM:Rtotal2), CO2*, charge -1, SMILES [*]C(=O)[O-]
- phosphatidylcholine(1+) (MNXM726687; chebi:49183), C10H19NO8P*2, charge 1, SMILES [*]C(=O)OCC(COP(=O)(O)OCC[N+](C)(C)C)OC([*])=O
- H2O (WATER; mnx:WATER), H2O, charge 0, SMILES [H]O[H]

The same reaction in each source database:
- BiGG: H+ + R total 2 position + 2-Oleoylglycerophosphocholine = H2O H2O + Phosphatidylcholine (homo sapiens)

Names: Formation of 2-Oleoylglycerophosphocholine by Phospholipase A2

Source identifiers: BiGG PCHOL2OLE_HSPLA2
MetaNetX MNXR160377
